2-Hydroxy-6-oxo-octa-2,4-dienoate
KEGG compound C07123

[Properties]
  Formula: C8H10O4
  Exact mass: 170.0579
  Mol weight: 170.16

[Reactions]
  2-Hydroxy-6-oxo-octa-2,4-dienoate + H2O <=> 2-Hydroxy-2,4-pentadienoate + Propanoate (R05366, EC 3.7.1.-)
  3-Ethylcatechol + Oxygen <=> 2-Hydroxy-6-oxo-octa-2,4-dienoate + H+ (R05416, EC 1.13.11.-)

[Pathways]
  Ethylbenzene degradation (map00642)
  Metabolic pathways (map01100)
  Microbial metabolism in diverse environments (map01120)
  Degradation of aromatic compounds (map01220)

[Cross-references]
  PubChem: 9333
  ChEBI: 1139
  J-GLOBAL: J960.409J
